Relations of Homo sapiens PTGIS in Comparative Toxicogenomics Database, through Pathway Commons
Pathway Commons computed the links between genes from records about chemicals. Many just mean that two genes share a chemical or a treatment in the cited papers.

PTGIS has its expression controlled by NOG [PMID 27188386].
PTGIS is affected by Bisphenol B [PMID 34186270]; CGP 52608 [PMID 28238834]; Dasatinib [PMID 20579391]; Lasiocarpine [PMID 30465738]; Resveratrol [PMID 23557933]; Senkirkine [PMID 30465738]; T-2 toxin [PMID 31863870]; acrolein [PMID 17255567]; all-trans-retinoic acid [PMID 21934132]; asbestos [PMID 22398240]; benzo[a]pyrene [PMID 27901495]; benzo[a]pyrene diol epoxide I [PMID 20382639]; bisphenol A [PMID 25181051, 30816183, 31715268, 32528016, 34947998]; bisphenol F [PMID 34186270]; calcitriol [PMID 26485663]; dioxygen [PMID 26516004]; dorsomorphin [PMID 27188386]; entinostat [PMID 26272509, 27188386]; methotrexate [PMID 17400583]; phenylmercury acetate [PMID 26272509, 27188386]; propanal [PMID 17255567]; rofecoxib [PMID 17175104]; senecionine [PMID 30465738]; sodium arsenite [PMID 20965206, 34032870]; valproic acid [PMID 17292431, 23179753, 24935251, 25192806, 25979313, 26272509 and 3 more].
PTGIS is in a complex with RORA.